SBML model, repository sybila/biodivine-boolean-models: FGF pathway of Drosophila Signalling Pathways

Publication: PMID 23868318

Fig 3B from the following paper Logical modelling of Drosophila signalling pathways. Mbodj A, Junion G, Brun C, Furlong EE, Thieffry D. Mol Biosyst. 2013 Sep;9(9):2248-58. doi:10.1039/c3mb70187e

Compartments: extracellular; cytosol

Species
- Bnl [extracellular]: symbol S_3; fixed. BNL Fibroblast Growth Factor (Branchless) UniProt ID: Q86NQ2 Gene Name: bnl
- Pyr [extracellular]: symbol S_6; fixed. PYR (Pyramus) a signaling molecule Gene Name: pyr Gene ID: 36255
- Msk [extracellular]: symbol S_8; fixed. RPS6KA4 = ribosomal protein S6 kinase, 90kDa, polypeptide 4 UniProt ID: A0PJF8
- Ksr [extracellular]: symbol S_13; fixed. Protein Kinase Suppressor of RAS UniProt ID: Q24171 Gene Name: ksr Gene ID: 4066
- Sty [extracellular]: symbol S_14; fixed. Sprouty Protein UniProt ID: O44783 Gene Name: sty Gene ID: 38424
- Csw [extracellular]: symbol S_15; fixed. Tyrosine-protein phosphatase corkscrew (CSW) UniProt ID: P29349
- Ths [extracellular]: symbol S_19; fixed. Thisbe signaling molecule UniProt ID: Q6Q7I9 Gene Name: ths Gene ID: 36258
- Src42 [extracellular]: symbol S_21; fixed. Src oncogene Gene Name: Src42A Gene ID: 35524
- Cnk [extracellular]: symbol S_22; fixed. Connector Enhancer of KSR (CNK) UniProt ID: Q7KNQ9 Gene Name: cnk Gene ID: 36952
- Rl [cytosol]: symbol S_1; initial 0; levels 0-1. RL (Rolled/MAPK) mitogen-activated protein kinase ERK-A UniProt ID: P40417
- Dsor1 [cytosol]: symbol S_2; initial 0; levels 0-1. Downstream of RAF1 (DSOR1) UniProt ID: X2JAZ3 Gene Name: Dsor1 Gene ID: 31872
- Ras [cytosol]: symbol S_4; initial 0; levels 0-1. Raspberry Ras-like protein 2 (RAS) UniProt ID: P04388 Gene Name: ras
- Drk [cytosol]: symbol S_5; initial 0; levels 0-1. Downstream of receptor kinase (DRK) UniProt ID: Q08012 Gene Name: drk Gene ID: 3649
- Sos [cytosol]: symbol S_7; initial 0; levels 0-1. SOS1 = son of sevenless homolog 1 (Drosophila) UniProt ID: Q07889 Gene Name: SOS1
- Pnt [cytosol]: symbol S_9; initial 0; levels 0-1. Pointed (PNT) UniProt ID: B4HFD9 Gene Name: pnt
- Gap [cytosol]: symbol S_10; initial 0; levels 0-1. GTPase-activating protein 1 (GAP1) [fruit fly] UniProt ID: P48423 Gene Name: gap1
- PLCg [cytosol]: symbol S_11; initial 0; levels 0-1. PLCG1 = phospholipase C, gamma 1 UniProt ID: P19174
- Raf [cytosol]: symbol S_12; initial 0; levels 0-1. RAF1 = v-raf-1 murine leukemia viral oncogene homolog 1
- Targets [cytosol]: symbol S_16; initial 0; levels 0-1. Target nodes from the paper [1]
- Btl [cytosol]: symbol S_17; initial 0; levels 0-1. (Breathless) BTL UniProt ID: B3M3I2 Gene Name: btl
- Stumps [cytosol]: symbol S_18; initial 0; levels 0-1. The intracellular protein Stumps (also called Heartbroken or Stumps) UniProt ID: Q1WWH6 Gene Name: stumps
- Aop [cytosol]: symbol S_20; initial 0; levels 0-1. transcriptional Co-repressor Anterior Open
- Htl [cytosol]: symbol S_23; initial 0; levels 0-1. Heartless, Drosophila FGF receptor) UniProt ID: Q07407 Gene Name: htl Gene ID: 4216

Logical rules
- Rl [cytosol]: level 1 if S_2 = 1 and S_8 = 1; otherwise 0
   inputs: Msk [extracellular] (activates), Dsor1 [cytosol] (activates)
   Dsor1 and MSK positively regulates Rl [1, 2, 3].
- Dsor1 [cytosol]: level 1 if S_12 = 1; otherwise 0
   inputs: Raf [cytosol] (activates)
   Raf activates Dsor1 [1, 2].
- Ras [cytosol]: level 1 if S_10 = 1 and S_7 = 1 and not (S_14 = 1) or S_14 = 1 and not (S_14 = 1) and not (S_10 = 1) and not (S_10 = 1) or S_7 = 1 and S_7 = 1; otherwise 0
   inputs: Sos [cytosol] (activates), Sty [extracellular] (dual effect), Gap [cytosol] (dual effect)
   Sos positively regulates ras [1, 2, 3]. Gap can positively and negatively regulates ras [1, 5]. Sos can positively and negatively regulates ras [1, 4].
- Drk [cytosol]: level 1 if S_18 = 1 and S_15 = 1; otherwise 0
   inputs: Stumps [cytosol] (activates), Csw [extracellular] (activates)
   Csw positively regulates Drk [1]. Stumps positively regulates Drk [1, 2]
- Sos [cytosol]: level 1 if S_5 = 1; otherwise 0
   inputs: Drk [cytosol] (activates)
   Drk activates SOS [1]
- Pnt [cytosol]: level 1 if S_1 = 1; otherwise 0
   inputs: Rl [cytosol] (activates)
   Rl activates Pnt [1, 2]
- Gap [cytosol]: level 1 if S_11 = 1; otherwise 0
   inputs: PLCg [cytosol] (activates)
   PLCg activates gap [1]
- PLCg [cytosol]: level 1 if S_5 = 1; otherwise 0
   inputs: Drk [cytosol] (activates)
   Drk activates PLCG [1]
- Raf [cytosol]: level 1 if S_4 = 1 and S_22 = 1 and S_13 = 1 and S_21 = 1; otherwise 0
   inputs: Cnk [extracellular] (activates), Ksr [extracellular] (activates), Ras [cytosol] (activates), Src42 [extracellular] (activates)
   Ras activates raf in conjunction with Cnk, Ksr, and Src42 [1, 2, 3,4 ,5, 6, 7, 8, 9, 10, 11, 12, 13, 14, 15, 16].
- Targets [cytosol]: level 1 if S_9 = 1 and not (S_20 = 1); otherwise 0
   inputs: Aop [cytosol] (inhibits), Pnt [cytosol] (activates)
   Pnt activates FGF targets [1, 2, 3, 4, 5, 6, 7]. Aop inhibits Targets [1, 8].
- Btl [cytosol]: level 1 if S_3 = 1; otherwise 0
   inputs: Bnl [extracellular] (activates)
   Bnl activates Btl [1, 2]
- Stumps [cytosol]: level 1 if S_23 = 1 or S_17 = 1; otherwise 0
   inputs: Htl [cytosol] (activates), Btl [cytosol] (activates)
   Htl activates Stumps [1]. Btl activates Stumps [1].
- Aop [cytosol]: level 1 if not (S_1 = 1); otherwise 0
   inputs: Rl [cytosol] (inhibits)
   Rl inhibits Aop [1, 2].
- Htl [cytosol]: level 1 if S_6 = 1 or S_19 = 1; otherwise 0
   inputs: Ths [extracellular] (activates), Pyr [extracellular] (activates)
   Ths positively regulates Htl [1]. Pyr positively regulates Htl [1].